Kinetic measurements of one enzymatic reaction
Homo sapiens: steroid 21-monooxygenase (EC 1.14.14.16), CYP21A2 (P08686). Source: Human Cytochrome P450 21A2, the Major Steroid 21-Hydroxylase: STRUCTURE OF THE ENZYME·PROGESTERONE SUBSTRATE COMPLEX AND RATE-LIMITING C-H BOND CLEAVAGE (PMID 25855791).
  - forward direction

Reaction: 17alpha-Hydroxyprogesterone + CYP21A2 <-> Enzyme-ligand complex (SABIO-RK)